PRKACG (Homo sapiens): relations recorded in Comparative Toxicogenomics Database
This database curates links between chemicals and genes. Its gene-to-gene pairs are inferred by rule, often only because both genes are linked to the same chemical, so the cited papers may not show a direct effect.

PRKACG has its expression controlled by INS [PMID 28628672].
PRKACG is affected by 3-isobutyl-1-methyl-7H-xanthine [PMID 28628672]; Arsenic [PMID 25304211]; CGP 52608 [PMID 28238834]; Resveratrol [PMID 23557933]; Vanadium [PMID 19000753]; benzo[a]pyrene [PMID 27901495]; bisphenol A [PMID 28628672]; dexamethasone [PMID 28628672]; hydralazine [PMID 17183730]; indometacin [PMID 28628672]; valproic acid [PMID 17183730, 29154799].
PRKACG is in a complex with RORA.